How humans adapt to hot climates learned from the recent research on tropical indigenes
How humans adapt to hot climates learned from the recent research on tropical indigenes. Yutaka Tochihara, et al. J Physiol Anthropol. 2022;41:27. PMC9281079, F3

Scheme of heat transfer pathway from human core body to the environment. Tcore, Tsk, Tm, and Tair represent temperature of body core, skin, muscle, and ambient air. Pres, Psk, and Pa are water vapor pressure at respiratory tract, skin surface, and ambient air. Mrest and Mexer are metabolic heat production at rest and during exercise. The scheme was modified from Nadel et al. []

Possible Homo sapiens genes, matched automatically to the figure's text: SLC26A5, CD36, FAT1, TSKU, AR, STK16, TAOK2, WNK1
